MNXR153273: L-carnitine:gamma-butyrobetaine antiport

Reaction: (R)-carnitine (MNXM1105737) [side 1] + 4-(trimethylamino)butanoate (MNXM738927) [side 2] = (R)-carnitine (MNXM1105737) [side 2] + 4-(trimethylamino)butanoate (MNXM738927) [side 1]
Mass and charge balanced. Transport between compartments.
Compounds:
- (R)-carnitine (MNXM1105737; chebi:16347), C7H15NO3, charge 0, SMILES C[N+](C)(C)C[C@H](O)CC(=O)[O-]
- 4-(trimethylamino)butanoate (MNXM738927; chebi:16244), C7H15NO2, charge 0, SMILES C[N+](C)(C)CCCC(=O)[O-]

The same reaction in each source database:
- MetaCyc TRANS-RXN-100 (L-carnitine:gamma-butyrobetaine antiport): gamma-butyrobetaine [inside] + L-carnitine [outside] => gamma-butyrobetaine [outside] + L-carnitine [inside]
- Rhea 29427: 4-(trimethylamino)butanoate(in) + (R)-carnitine(out) = 4-(trimethylamino)butanoate(out) + (R)-carnitine(in)
- ModelSEED rxn08263 (TRANS-RXN-100.cp; Carnitine/butyrobetaine antiporter; L-carnitine:gamma-butyrobetaine antiport): Carnitine [outside] + gamma-butyrobetaine [inside] = Carnitine [inside] + gamma-butyrobetaine [outside]
- ModelSEED rxn10149 (Carnitine/butyrobetaine antiporter; CRNt7; L-carnitine:gamma-butyrobetaine antiport; TRANS-RXN-100.cp): Carnitine [outside] + gamma-butyrobetaine [inside] = Carnitine [inside] + gamma-butyrobetaine [outside]
